Pathway figure: MiR-29s role in CD40-induced NF-kB signaling in tFL via regulation of TRAF4 expression
Paper: Repression of miR-29 via MYC leads to increased CD40 signaling in transformed follicular lymphoma. Daniel Filip, et al. Leukemia. 2026 Feb 19;40(4). PMC13056591, F7

Caption: MYC activity gain upon FL transformation due to genetic aberrations or signaling activation downregulates miR-29 expression in malignant B-cells. This leads to increased levels of its direct target TRAF4, which acts as a positive regulator of CD40 signaling. Consequentially, despite the decrease in numbers of T-cells upon FL transformation, this causes an increase in CD40 pathway activity, which leads to stronger NF-kB signaling
